# Andersen-Tawil syndrome
KEGG disease H00748
Category: Congenital malformation

Andersen-Tawil syndrome (ATS) is a distinct type of periodic paralysis characterized in its full form by a triad of cardiac abnormalities, distinctive facial and skeletal features, and periodic paralysis. The distinctive physical features considered characteristic of ATS are: broad forehead, hypoplastic mandible, hypotelorism, low-set ears, digit clinodactyly, and 2-3 syndactyly of the toes. It is obvious that ATS has a high degree of phenotypic heterogeneity. ATS patients have loss-of-function mutations in the KCNJ2 gene, which encodes the voltage-gated inward rectifier potassium channel, Kir2.1. However, described KCNJ2 mutations only account for approximately 60% of diagnoses, suggesting genetic heterogeneity.

Genes
KCNJ2 (potassium inwardly rectifying channel subfamily J member 2)

Pathways
Renin secretion (hsa04924)
Cholinergic synapse (hsa04725)
Oxytocin signaling pathway (hsa04921)

Parent group
Periodic paralysis

Classification
Human diseases in ICD-11 classification > 08 Diseases of the nervous system > Diseases of neuromuscular junction or muscle > Primary disorders of muscles > 8C74  Periodic paralyses or disorders of muscle membrane excitability
Human diseases in ICD-11 classification > 11 Diseases of the circulatory system > Cardiac arrhythmia > BC65  Cardiac arrhythmia associated with genetic disorder

Cross-references
ICD-11: 8C74.1Y BC65.0
MeSH: D050030
OMIM: 170390

References
Raja Rayan DL and Hanna MG. Skeletal muscle channelopathies: nondystrophic myotonias and periodic paralysis. Curr Opin Neurol 23:466-76 (2010) PMID:20634695 [description, gene, drug]
Platt D and Griggs R. Skeletal muscle channelopathies: new insights into the periodic paralyses and nondystrophic myotonias. Curr Opin Neurol 22:524-31 (2009) PMID:19571750 [description, gene]
